20-oxo-(5Z,8Z,11Z,14Z)-eicosatetraenoate (cpd40781) in ModelSEED biochemistry

formula C20H29O3, charge -1; SMILES O=CCCCC/C=C\C/C=C\C/C=C\C/C=C\CCCC(=O)[O-]; InChIKey IDPOCGHKMNIWBB-DTLRTWKJSA-M

Synonyms: (5Z,8Z,11Z,14Z)-20-ketoeicosatetraenoate; (5Z,8Z,11Z,14Z)-20-ketoicosatetraenoate; (5Z,8Z,11Z,14Z)-20-oxoeicosatetraenoate; (5Z,8Z,11Z,14Z)-20-oxoicosa-5,8,11,14-tetraenoate; (5Z,8Z,11Z,14Z)-20-oxoicosatetraenoate; 20-keto-(5Z,8Z,11Z,14Z)-eicosatetraenoate; 20-keto-(5Z,8Z,11Z,14Z)-icosatetraenoate; 20-ketoarachidonate

ChEBI 76645

Formed in:
- O2 + 20-HETE + reduced [NADPH--hemoprotein reductase] <=> 2 H2O + H+ + 20-oxo-(5Z,8Z,11Z,14Z)-eicosatetraenoate + oxidized [NADPH--hemoprotein reductase] (rxn51059)
- NAD + 20-HETE <=> NADH + H+ + 20-oxo-(5Z,8Z,11Z,14Z)-eicosatetraenoate (rxn51067)
Consumed in:
- O2 + 20-oxo-(5Z,8Z,11Z,14Z)-eicosatetraenoate + reduced [NADPH--hemoprotein reductase] <=> H2O + 2 H+ + (5Z,8Z,11Z,14Z)-eicosatetraenedioate + oxidized [NADPH--hemoprotein reductase] (rxn51060)
- H2O + NAD + 20-oxo-(5Z,8Z,11Z,14Z)-eicosatetraenoate => NADH + 2 H+ + (5Z,8Z,11Z,14Z)-eicosatetraenedioate (rxn51068)